MNXR113427: benzene,NADH:oxygen oxidoreductase

Reaction: NADH + benzene + H(+) + O2 = phenol + NAD(+) + H2O
Mass and charge balanced.
Compounds:
- NADH (MNXM10; chebi:57945), C21H27N7O14P2, charge -2, SMILES NC(=O)C1=CN([C@@H]2O[C@H](COP(=O)([O-])OP(=O)([O-])OC[C@H]3O[C@@H](N4C=NC5=C4N=CN=C5N)[C@H](O)[C@@H]3O)[C@@H](O)[C@H]2O)C=CC1
- benzene (MNXM1651; chebi:16716), C6H6, charge 0, SMILES C1=CC=CC=C1
- H(+) (MNXM1; mnx:PROTON), H, charge 1, SMILES [H+]
- O2 (MNXM735438; chebi:15379), O2, charge 0, SMILES O=O
- phenol (MNXM320; chebi:15882), C6H6O, charge 0, SMILES OC1=CC=CC=C1
- NAD(+) (MNXM8; chebi:57540), C21H26N7O14P2, charge -1, SMILES NC(=O)C1=CC=C[N+]([C@@H]2O[C@H](COP(=O)([O-])OP(=O)([O-])OC[C@H]3O[C@@H](N4C=NC5=C4N=CN=C5N)[C@H](O)[C@@H]3O)[C@@H](O)[C@H]2O)=C1
- H2O (WATER; mnx:WATER), H2O, charge 0, SMILES [H]O[H]
EC numbers: 1.14.13.236 (toluene 4-monooxygenase); 1.14.13.244 (phenol 2-monooxygenase (NADH))

The same reaction in each source database:
- KEGG R10042 (benzene,NADH:oxygen oxidoreductase): Benzene + Oxygen + NADH + H+ <=> Phenol + NAD+ + H2O
- MetaCyc RXN-23320: benzene + dioxygen + NADH + H+ => phenol + H2O + NAD+
- ModelSEED rxn39978 (phenol hydroxylase): NADH + O2 + H+ + Benzene = H2O + NAD + Phenol
